Reaction: adenosine 3',5'-bisphosphate + Quercetin 3,7,3',4'-tetra-O-sulfate = 3'-phosphoadenylyl sulfate + 4 H(+) + quercetin 3,3',7-trissulfate
Mass and charge balanced.
Compounds:
- adenosine 3',5'-bisphosphate (MNXM1103458; chebi:58343), C10H11N5O10P2, charge -4, SMILES NC1=NC=NC2=C1N=CN2[C@@H]1O[C@H](COP(=O)([O-])[O-])[C@@H](OP(=O)([O-])[O-])[C@H]1O
- Quercetin 3,7,3',4'-tetra-O-sulfate (MNXM12832; chebi:186471), C15H10O19S4, charge 0, SMILES O=C1C(OS(=O)(=O)O)=C(C2=CC(OS(=O)(=O)O)=C(OS(=O)(=O)O)C=C2)OC2=C1C(O)=CC(OS(=O)(=O)O)=C2
- 3'-phosphoadenylyl sulfate (MNXM1104555; chebi:58339), C10H11N5O13P2S, charge -4, SMILES NC1=NC=NC2=C1N=CN2[C@@H]1O[C@H](COP(=O)([O-])OS(=O)(=O)[O-])[C@@H](OP(=O)([O-])[O-])[C@H]1O
- H(+) (MNXM1; mnx:PROTON), H, charge 1, SMILES [H+]
- quercetin 3,3',7-trissulfate (MNXM4093; chebi:77984), C15H6O16S3, charge -4, SMILES O=C1C(OS(=O)(=O)[O-])=C(C2=CC(OS(=O)(=O)[O-])=C(O)C=C2)OC2=CC(OS(=O)(=O)[O-])=CC([O-])=C12

The same reaction in each source database:
- MetaCyc: quercetin 3,3',7-trissulfate + 3'-phosphoadenylyl-sulfate => adenosine 3',5'-bisphosphate + H+ + quercetin 3 3',4',7-tetrasulfate
- ModelSEED: 3-phosphoadenylylsulfate + Quercetin 3,3',7-trissulfate = Adenosine 3-5-bisphosphate + H+ + quercetin 3, 7, 3', 4'-tetrasulfate

Names: RXN-10132.c; RXN-10132; rxn1055_x

Source identifiers: MetaCyc RXN-10132, ModelSEED rxn20877, ModelSEED rxn32314
MetaNetX MNXR116344
